A compound

[Properties]
  Formula: C22H26N2O4
  Exact mass: 382.1893
  Mol weight: 382.45

[Classification]
  Phytochemical compounds > Alkaloids > Alkaloids derived from tryptophan and anthranilic acid > Indole alkaloids

This compound is Cabucine.
KEGG compound C10904

[Cross-references]
  CAS: 16812-97-8
  PubChem: 13087
  ChEBI: 3287
  KNApSAcK: C00001696
  J-GLOBAL: J40.011D
